Compound: D-Glucose
KEGG compound C00031
Also called: Grape sugar; Dextrose; Glucose; D-Glucopyranose

Properties:
Formula: C6H12O6
Exact mass: 180.0634
Mol weight: 180.16

Reactions:
alpha,alpha-Trehalose + H2O <=> 2 D-Glucose (R00010, EC 3.2.1.28)
2 Sucrose <=> D-Glucose + 1F-beta-D-Fructosylsucrose (R00015, EC 2.4.1.99)
Maltose + H2O <=> 2 D-Glucose (R00028, EC 3.2.1.20)
2 1-O-Galloyl-beta-D-glucose <=> D-Glucose + 1-O,6-O-Digalloyl-beta-D-glucose (R00049, EC 2.3.1.90)
2 1-O-Sinapoyl-beta-D-glucose <=> 1,2-Bis-O-sinapoyl-beta-D-glucose + D-Glucose (R00063, EC 2.3.1.103)
ATP + D-Glucose <=> ADP + D-Glucose 6-phosphate (R00299, EC 2.7.1.1, 2.7.1.2)
D-Glucose + NAD+ <=> D-Glucono-1,5-lactone + NADH + H+ (R00300, EC 1.1.1.118, 1.1.1.121)
D-Glucose + NADP+ <=> D-Glucono-1,4-lactone + NADPH + H+ (R00301, EC 1.1.1.119)
D-Glucose + Oxygen <=> 2-Dehydro-D-glucose + Hydrogen peroxide (R00302, EC 1.1.3.10)
D-Glucose 6-phosphate + H2O <=> D-Glucose + Orthophosphate (R00303, EC 3.1.3.58, 3.1.3.9)
D-Glucose 1-phosphate + H2O <=> D-Glucose + Orthophosphate (R00304, EC 3.1.3.10)
D-Glucose + Quinone <=> D-Glucono-1,5-lactone + Hydroquinone (R00305, EC 1.1.5.9)
Cellobiose + H2O <=> 2 D-Glucose (R00306, EC 3.2.1.21, 3.2.1.74)
1,3-beta-D-Glucan + H2O <=> D-Glucose + 1,3-beta-D-Glucan (R00308, EC 3.2.1.39, 3.2.1.58)
6-Acetyl-D-glucose + H2O <=> D-Glucose + Acetate (R00327, EC 3.1.1.33)
GDP-glucose + H2O <=> GDP + D-Glucose (R00337, EC 3.2.1.42)
UDP-alpha-D-galactose + D-Glucose <=> UDP + Lactose (R00503, EC 2.4.1.22)
D-Glucose 6-sulfate + H2O <=> D-Glucose + Sulfate (R00534, EC 3.1.6.3)
D-Glucose 1-phosphate + Riboflavin <=> D-Glucose + FMN (R00550, EC 2.7.1.42)
ITP + D-Glucose <=> IDP + D-Glucose 6-phosphate (R00725, EC 2.7.1.1)
Sucrose + H2O <=> D-Fructose + D-Glucose (R00801, EC 3.2.1.10, 3.2.1.20)
H2O + alpha,alpha'-Trehalose 6-phosphate <=> D-Glucose + D-Glucose 6-phosphate (R00837, EC 3.2.1.122, 3.2.1.93)
H2O + Maltose 6'-phosphate <=> D-Glucose + D-Glucose 6-phosphate (R00838, EC 3.2.1.122)
6-Phospho-beta-D-glucosyl-(1,4)-D-glucose + H2O <=> D-Glucose + D-Glucose 6-phosphate (R00839, EC 3.2.1.86)
sn-Glycerol 3-phosphate + D-Glucose <=> Glycerol + D-Glucose 6-phosphate (R00850, EC 2.7.1.142)
D-Fructose + D-Glucose <=> D-Glucono-1,5-lactone + D-Sorbitol (R00874, EC 1.1.99.28)
Cellobiose + Orthophosphate <=> D-Glucose 1-phosphate + D-Glucose (R00952, EC 2.4.1.20)
Laminaribiose + Orthophosphate <=> D-Glucose + D-Glucose 1-phosphate (R00953, EC 2.4.1.31)
2 D-Glucose 1-phosphate <=> alpha-D-Glucose 1,6-bisphosphate + D-Glucose (R00960, EC 2.7.1.41)
Dolichyl beta-D-glucosyl phosphate + H2O <=> Dolichyl phosphate + D-Glucose (R01006, EC 3.1.4.48)
Lactose + H2O <=> D-Glucose + beta-D-Galactose (R01100, EC 3.2.1.108, 3.2.1.23)
Melibiose + H2O <=> D-Galactose + D-Glucose (R01101, EC 3.2.1.22)
dATP + D-Glucose <=> dADP + D-Glucose 6-phosphate (R01139, EC 2.7.1.1)
Cellotriose + H2O <=> Cellobiose + D-Glucose (R01444, EC 3.2.1.74)
Cholesteryl-beta-D-glucoside + H2O <=> Cholesterol + D-Glucose (R01460, EC 3.2.1.104)
Glucosylceramide + H2O <=> D-Glucose + N-Acylsphingosine (R01498, EC 3.2.1.45, 3.2.1.62)
Maltose + Orthophosphate <=> D-Glucose + beta-D-Glucose 1-phosphate (R01555, EC 2.4.1.8)
Isomaltose + H2O <=> alpha-D-Glucose + D-Glucose (R01718, EC 3.2.1.10)
Starch + H2O <=> D-Glucose + Starch (R01790, EC 3.2.1.3)
Dextrin + H2O <=> D-Glucose + Dextrin (R01791, EC 3.2.1.10, 3.2.1.3)
Polyphosphate + D-Glucose <=> Polyphosphate + D-Glucose 6-phosphate (R02185, EC 2.7.1.63)
Prunasin + H2O <=> Mandelonitrile + D-Glucose (R02558, EC 3.2.1.118, 3.2.1.21)
Coniferin + H2O <=> Coniferyl alcohol + D-Glucose (R02595, EC 3.2.1.126)
alpha,alpha-Trehalose + Orthophosphate <=> D-Glucose + beta-D-Glucose 1-phosphate (R02727, EC 2.4.1.64)
Protein N(pi)-phospho-L-histidine + D-Glucose <=> Protein histidine + alpha-D-Glucose 6-phosphate (R02738, EC 2.7.1.199)
Cellodextrin + (n-2) H2O <=> (n-2) D-Glucose + Cellobiose (R02887, EC 3.2.1.21, 3.2.1.74)
Prunasin + D-Glucose <=> Amygdalin + H2O (R02985, EC 3.2.1.117, 3.2.1.21)
D-Glucose + Sinapine <=> 1-O-Sinapoyl-beta-D-glucose + Choline (R03075, EC 2.3.1.91)
1-O-Sinapoyl-beta-D-glucose + (S)-Malate <=> D-Glucose + Sinapoyl malate (R03323, EC 2.3.1.92)
beta-D-Glucoside + H2O <=> D-Glucose + ROH (R03527, EC 3.2.1.21)
Syringin + H2O <=> Sinapyl alcohol + D-Glucose (R03604, EC 3.2.1.126)
Raucaffricine + H2O <=> Vomilenine + D-Glucose (R03703, EC 3.2.1.125)
Cellotetraose + H2O <=> Cellotriose + D-Glucose (R03801, EC 3.2.1.74)
Cellopentaose + H2O <=> Cellotetraose + D-Glucose (R03802, EC 3.2.1.74)
3-alpha(S)-Strictosidine + H2O <=> Strictosidine aglycone + D-Glucose (R03820, EC 3.2.1.105)
4-Hydroxycinnamyl alcohol 4-D-glucoside + H2O <=> 4-Coumaryl alcohol + D-Glucose (R04006, EC 3.2.1.126)
Glucobrassicin + H2O <=> 3-Indoleacetonitrile + D-Glucose + Sulfate + Sulfur (R04094, EC 3.2.1.147)
Sucrose + (2,1-beta-D-Fructosyl)n <=> D-Glucose + (2,1-beta-D-Fructosyl)n (R04194, EC 2.4.1.9)
Indole-3-acetyl-beta-1-D-glucoside + myo-Inositol <=> D-Glucose + Indole-3-acetyl-myo-inositol (R04333, EC 2.3.1.72)
trans-Cinnamoyl beta-D-glucoside + Methanol <=> Methyl cinnamate + D-Glucose (R04409, EC 2.3.1.152)
trans-Cinnamoyl beta-D-glucoside + Ethanol <=> Ethyl cinnamate + D-Glucose (R04410, EC 2.3.1.152)
trans-Cinnamoyl beta-D-glucoside + Alcohol <=> Alkyl cinnamate + D-Glucose (R04411, EC 2.3.1.152)
1-O-Galloyl-beta-D-glucose + 1,2,3,6-Tetrakis-O-galloyl-beta-D-glucose <=> D-Glucose + Pentagalloylglucose (R04498, EC 2.3.1.143)
Protein alpha-D-glucosyl-1,2-beta-D-galactosyl-L-hydroxylysine + H2O <=> D-Glucose + Protein beta-D-galactosyl-L-hydroxylysine (R04503, EC 3.2.1.107)
Cyanoglycoside + H2O <=> Cyanohydrin + D-Glucose (R04949, EC 3.2.1.21)
cis-beta-D-Glucosyl-2-hydroxycinnamate + H2O <=> cis-2-Hydroxycinnamate + D-Glucose (R04998, EC 3.2.1.21)
trans-Cinnamoyl beta-D-glucoside + Propane-1-ol <=> Propyl cinnamate + D-Glucose (R05061, EC 2.3.1.152)
D-Glucose + Levan <=> Sucrose + Levan (R05140, EC 2.4.1.10)
Celloheptaose + H2O <=> Cellohexaose + D-Glucose (R05141, EC 3.2.1.74)
Cellohexaose + H2O <=> Cellopentaose + D-Glucose (R05142, EC 3.2.1.74)
Amylose + n D-Glucose <=> n Maltose (R05196, EC 2.4.1.25)
ADP + D-Glucose <=> AMP + D-Glucose 6-phosphate (R05804, EC 2.7.1.147)
H2O + G00171 <=> D-Glucose + G00010 (R05980, EC 3.2.1.207)
H2O + G00010 <=> D-Glucose + G00011 (R05981, EC 3.2.1.207)
Maltose + Orthophosphate <=> D-Glucose + beta-D-Glucose 1-phosphate (R06040, EC 2.4.1.8)
Trehalose + Orthophosphate <=> D-Glucose + beta-D-Glucose 1-phosphate (R06053, EC 2.4.1.64)
Cellobiose + Orthophosphate <=> D-Glucose 1-phosphate + D-Glucose (R06056, EC 2.4.1.20)
Laminaribiose + Orthophosphate <=> D-Glucose + D-Glucose 1-phosphate (R06058, EC 2.4.1.31)
G10497(n) + Sucrose <=> G10497(n+1) + D-Glucose (R06059, EC 2.4.1.9)
UDP-D-galactose + D-Glucose <=> Lactose + UDP (R06067, EC 2.4.1.22)
1,4-alpha-D-Glucan + n D-Glucose <=> n Maltose (R06069, EC 2.4.1.25)
D-Glucose + G10499(n+1) <=> Sucrose + G10499(n) (R06079, EC 2.4.1.10)
Isomaltose + H2O <=> alpha-D-Glucose + D-Glucose (R06080, EC 3.2.1.10)
Sucrose + H2O <=> D-Fructose + D-Glucose (R06087, EC 3.2.1.20, 3.2.1.48)
Melibiose + H2O <=> D-Galactose + D-Glucose (R06091, EC 3.2.1.22)
Trehalose + H2O <=> 2 D-Glucose (R06103, EC 3.2.1.28)
Cellobiose + H2O <=> 2 D-Glucose (R06104, EC 3.2.1.74)
Cellotriose + H2O <=> Cellobiose + D-Glucose (R06105, EC 3.2.1.74)
Cellotetraose + H2O <=> Cellotriose + D-Glucose (R06106, EC 3.2.1.74)
Cellopentaose + H2O <=> Cellotetraose + D-Glucose (R06107, EC 3.2.1.74)
Celloheptaose + H2O <=> Cellohexaose + D-Glucose (R06108, EC 3.2.1.74)
Cellohexaose + H2O <=> Cellopentaose + D-Glucose (R06109, EC 3.2.1.74)
G10518 + H2O <=> D-Glucose + D-Glucose 6-phosphate (R06112, EC 3.2.1.86)
H2O + Trehalose 6-phosphate <=> D-Glucose + D-Glucose 6-phosphate (R06113, EC 3.2.1.122, 3.2.1.93)
Lactose + H2O <=> D-Glucose + beta-D-Galactose (R06114, EC 3.2.1.108, 3.2.1.23)
H2O + Maltose 6'-phosphate <=> D-Glucose + D-Glucose 6-phosphate (R06115, EC 3.2.1.122)
2 Sucrose <=> 1-Kestose + D-Glucose (R06135, EC 2.4.1.99)
1,3-beta-D-Glucan(n+1) + H2O <=> D-Glucose + 1,3-beta-D-Glucan(n) (R06204, EC 3.2.1.39)
D-Glucose + Ubiquinone <=> D-Glucono-1,5-lactone + Ubiquinol (R06620, EC 1.1.5.2)
D-Glucose + NADP+ <=> D-Glucono-1,5-lactone + NADPH + H+ (R07147, EC 1.1.1.119, 1.1.1.359)
2-alpha-D-Glucosyl-D-glucose + Orthophosphate <=> D-Glucose + beta-D-Glucose 1-phosphate (R07264, EC 2.4.1.230)
Acyl phosphate + D-Glucose <=> Carboxylate + D-Glucose 6-phosphate (R08404, EC 2.7.1.61)
Tropine + Phenyllactylglucose <=> Littorine + D-Glucose (R08432, EC 2.4.1.400, 2.3.1.-)
Phosphoramidate + D-Glucose <=> D-Glucose 1-phosphate + Ammonia (R08514, EC 2.7.1.62)
Amaranthin + 1-O-Feruloyl-beta-D-glucose <=> Celosianin II + D-Glucose (R08819, EC 2.3.1.-)
Betanin + 1-O-Feruloyl-beta-D-glucose <=> Lampranthin II + D-Glucose (R08823, EC 2.3.1.-)
ADP-glucose + D-Glucose <=> alpha,alpha-Trehalose + ADP (R08946, EC 2.4.1.245)
4-(beta-D-Glucosyloxy)benzoate + H2O <=> 4-Hydroxybenzoate + D-Glucose (R09039, EC 3.2.1.-)
Abscisic acid glucose ester + H2O <=> D-Glucose + Abscisate (R09723, EC 3.2.1.175)
Nigerose + Orthophosphate <=> D-Glucose + beta-D-Glucose 1-phosphate (R09941, EC 2.4.1.279)
4-O-beta-D-Mannopyranosyl-D-glucopyranose + Orthophosphate <=> D-Glucose + D-Mannose 1-phosphate (R09943, EC 2.4.1.281)
D-Glucose + Acceptor <=> D-Glucono-1,5-lactone + Reduced acceptor (R10411, EC 1.1.99.35)
6-Tuliposide A <=> Tulipalin A + D-Glucose (R10494, EC 4.2.99.22)
NDP-glucose + D-Glucose <=> alpha,alpha-Trehalose + NDP (R10525, EC 2.4.1.245)
Protodioscin + H2O <=> 26-Deglucoprotodioscin + D-Glucose (R10530, EC 3.2.1.186)
Avenacoside B + H2O <=> 26-Desgluco-avenacoside B + D-Glucose (R10580, EC 3.2.1.188)
Dioscin + 3 H2O <=> D-Glucose + 2 L-Rhamnose + Diosgenin (R10581, EC 3.2.1.189)
6-Tuliposide B <=> Tulipalin B + D-Glucose (R11215, EC 4.2.99.23)
UDP-glucose + D-Glucose <=> alpha,alpha-Trehalose + UDP (R11306, EC 2.4.1.245)
6-O-Methyldeacetylisoipecoside + H2O <=> D-Glucose + 6-O-Methyl-N-deacetylisoipecoside aglycon (R11682, EC 3.2.1.220, 3.2.1.-)
Isomaltose + H2O <=> beta-D-Glucose + D-Glucose (R11791, EC 3.2.1.205)
Oleuropein + H2O <=> Oleuropein aglycone + D-Glucose (R11942, EC 3.2.1.206)
DIMBOA-glucoside + H2O <=> DIMBOA + D-Glucose (R12208, EC 3.2.1.182)
DIBOA-glucoside + H2O <=> DIBOA + D-Glucose (R12209, EC 3.2.1.182)
2-O-(alpha-D-Glucopyranosyl)-D-glycerate + H2O <=> D-Glucose + D-Glycerate (R12250, EC 3.2.1.208)
2-alpha-D-Glucosyl-D-glucose + H2O <=> beta-D-Glucose + D-Glucose (R12983, EC 3.2.1.216)
D-Glucose + NADP+ <=> 6-Dehydro-D-glucose + NADPH + H+ (R12997, EC 1.1.1.432)
D-Glucosylsphingosine + H2O <=> D-Glucose + Sphingosine (R13178, EC 3.2.1.45)
Ipecoside + H2O <=> Ipecoside aglycone + D-Glucose (R13191, EC 3.2.1.220)
Deacetylipecoside + H2O <=> N-Deacetylipecoside aglycone + D-Glucose (R13253, EC 3.2.1.220)
6-O-Methyl-N-deacetylipecoside + H2O <=> 6-O-Methyl-N-deacetylipecoside aglycone + D-Glucose (R13254, EC 3.2.1.220)
Trehalose monomycolate + D-Glucose <=> alpha,alpha-Trehalose + Glucose monomycolate (R13280, EC 2.3.1.-)

Pathways:
Glycolysis / Gluconeogenesis (map00010)
Pentose phosphate pathway (map00030)
Galactose metabolism (map00052)
Mycolic acid biosynthesis (map00074)
Starch and sucrose metabolism (map00500)
Amino sugar and nucleotide sugar metabolism (map00520)
Streptomycin biosynthesis (map00521)
Neomycin, kanamycin and gentamicin biosynthesis (map00524)
Sulfoquinovose metabolism (map00566)
Indole alkaloid biosynthesis (map00901)
Metabolic pathways (map01100)
Biosynthesis of secondary metabolites (map01110)
ABC transporters (map02010)
Two-component system (map02020)
Phosphotransferase system (PTS) (map02060)
HIF-1 signaling pathway (map04066)
FoxO signaling pathway (map04068)
Meiosis - yeast (map04113)
Efferocytosis (map04148)
AMPK signaling pathway (map04152)
Taste transduction (map04742)
Insulin signaling pathway (map04910)
Insulin secretion (map04911)
Prolactin signaling pathway (map04917)
Glucagon signaling pathway (map04922)
Type II diabetes mellitus (map04930)
Insulin resistance (map04931)
Non-alcoholic fatty liver disease (map04932)
AGE-RAGE signaling pathway in diabetic complications (map04933)
Carbohydrate digestion and absorption (map04973)
Bile secretion (map04976)
Mineral absorption (map04978)
Biofilm formation - Vibrio cholerae (map05111)
Central carbon metabolism in cancer (map05230)
Diabetic cardiomyopathy (map05415)

Modules:
Mycolic acid biosynthesis, meromycolic acid + alpha-carboxyacyl-CoA + trehalose => TMM => TDM/mAGP/GMM (M00887)

Networks:
Glycogen metabolism (nt06017)
Efferocytosis (nt06535)

Classification:
Compounds with biological roles > Carbohydrates > Monosaccharides > Aldoses
Nucleotide sugars [br08020.html] > Monosaccharides vs nucleotides

Comment:
alpha-D-Glucose
beta-D-Glucose
Same as: D00009

Cross-references:
CAS: 50-99-7 2280-44-6
PubChem: 3333
KNApSAcK: C00042470
PDB-CCD: BGC[PDBj] GLC[PDBj]
NIKKAJI: J4.109B
